Pathway: pyridoxal 5'-phosphate biosynthesis
Organism: Mycobacterium tuberculosis (strain ATCC 25177 / H37Ra)

Class: Cofactor biosynthesis

Member: Pyridoxal 5'-phosphate synthase subunit PdxS, gene pdxS (MRA_2634), UniProt A5U5V7, EC 4.3.3.6
  aldehydo-D-ribose 5-phosphate + D-glyceraldehyde 3-phosphate + L-glutamine = pyridoxal 5'-phosphate + L-glutamate + phosphate + 3 H2O + H(+) [RHEA:31507]
  Function: Catalyzes the formation of pyridoxal 5'-phosphate from ribose 5-phosphate (RBP), glyceraldehyde 3-phosphate (G3P) and ammonia. The ammonia is provided by the PdxT subunit. Can also use ribulose 5-phosphate and dihydroxyacetone phosphate as substrates, resulting from enzyme-catalyzed isomerization of RBP and G3P, respectively.
  Evidence for the pathway: by sequence model
Member: Pyridoxal 5'-phosphate synthase subunit PdxT, gene pdxT (MRA_2632), UniProt A5U5V5, EC 4.3.3.6, 3.5.1.2
  aldehydo-D-ribose 5-phosphate + D-glyceraldehyde 3-phosphate + L-glutamine = pyridoxal 5'-phosphate + L-glutamate + phosphate + 3 H2O + H(+) [RHEA:31507]
  L-glutamine + H2O = L-glutamate + NH4(+) [RHEA:15889]
  Function: Catalyzes the hydrolysis of glutamine to glutamate and ammonia as part of the biosynthesis of pyridoxal 5'-phosphate. The resulting ammonia molecule is channeled to the active site of PdxS.
  Evidence for the pathway: by sequence model
